Identification of novel inhibitory metabolites and impact verification on growth and protein synthesis in mammalian cells
Identification of novel inhibitory metabolites and impact verification on growth and protein synthesis in mammalian cells. Bingyu Kuang, et al. Metab Eng Commun. 2021 Dec;13:e00182. PMC8427323, F1

Proposed metabolomics platform for identification of inhibitory metabolites in CHO bioprocess. Cell culture samples are collected, after which culture supernatant are screened through LC-MS for untargeted identification of potential metabolite features. Metabolites impact screening study is conducted on candidate metabolite features to verify their inhibitory impact on CHO cultures. Metabolites that show no inhibitory effect on CHO cultures, elucidated through spike-in study, are further considered in downstream metabolomics pipeline. Pathway analysis study is conducted on metabolites identified to be growth or productivity inhibitors, after which metabolites are mapped to their pathway of generation for identification of their metabolic precursors. Finally, inhibitory metabolites impact characterization is conducted on CHO fed-batch process to characterize inhibitory impact of metabolites on growth, titer productivity and titer quality due to exposure of cells to inhibitors for a prolonged period.

Automatic matches of the figure's words to Homo sapiens gene names (unchecked): MAL, CYC1, IMPACT
